A KEGG ortholog group

## Pathways
MAPK signaling pathway - fly (map04013)
Cell cycle (map04110)
Oocyte meiosis (map04114)
PI3K-Akt signaling pathway (map04151)
Longevity regulating pathway - worm (map04212)
Hippo signaling pathway (map04390)
Hippo signaling pathway - fly (map04391)
Cadherin signaling (map04519)
Hepatitis C (map05160)
Hepatitis B (map05161)
Viral carcinogenesis (map05203)

## Diseases
Popov-Chang syndrome (H03085)

## Functional classification
KEGG Orthology (KO) > Brite Hierarchies > Protein families: genetic information processing > DNA repair and recombination proteins
KEGG Orthology (KO) > Brite Hierarchies > Protein families: signaling and cellular processes > Exosome
DNA repair and recombination proteins > Eukaryotic type > Check point factors > Other check point factors
Exosome > Exosomal proteins > Proteins found in most exosomes

The ortholog described above: 14-3-3 protein beta/theta/zeta
KEGG ortholog K16197
Symbol: YWHAB_Q_Z

## Genes in model organisms
Homo sapiens (human): YWHAQ, YWHAB, YWHAZ
Mus musculus (house mouse): Gm2423, Ywhaq, Ywhaz, Ywhab
Drosophila melanogaster (fruit fly): 14-3-3zeta
Caenorhabditis elegans (nematode): ftt-2, par-5
Rattus norvegicus (rat): Ywhaq, Ywhaz, Ywhab
Danio rerio (zebrafish): ywhabl, ywhaba, ywhaqb, ywhaz, ywhaqa, ywhabb

## Cross-references
TC: 8.A.98.1

## References
Sato S et al. Regulation of kinase activity of 3-phosphoinositide-dependent protein kinase-1 by binding to 14-3-3. J Biol Chem 277:39360-7 (2002) doi:10.1074/jbc.M205141200
Leffers H et al. Molecular cloning and expression of the transformation sensitive epithelial marker stratifin. A member of a protein family that has been involved in the protein kinase C signalling pathway. J Mol Biol 231:982-98 (1993) PMID:8515476
Zupan LA et al. Cloning and expression of a human 14-3-3 protein mediating phospholipolysis. Identification of an arachidonoyl-enzyme intermediate during catalysis. J Biol Chem 267:8707-10 (1992) PMID:1577711
